Identification of common microRNA between COPD and non-small cell lung cancer through pathway enrichment analysis
Identification of common microRNA between COPD and non-small cell lung cancer through pathway enrichment analysis. Amirhossein Fathinavid, et al. BMC Genom Data. 2021;22:41. PMC8507163, F5

Converted non-small cell lung cancer (a) cell cycle (b) and p53 signaling (c) pathways in KEGG. The target genes of has-miR-15b, hsa-miR-106a, has-miR-17, has-miR-103 and has-miR-107 as the most significant core miRNAs are identified and then these miRNAs are mapped to the pathways

Text mining of the figure suggests these Homo sapiens genes: ORC2, EML4, ALK, SKP1, SKP2, MYC, MCM2, EFS, NEDE, PIK3CB, PIK3CD, AKT2, AKT3, BAD, TOP1, BAX, POLK, ATM, ATR, RAX, EGFR, PRKCA, PRKCB, HTT, HRAS, KRAS, ARAF, BRAF, RAF1, PIK3R1, PIK3CA, POR, PIK3R3, PERP, PTEN, EP300, RB1, E2F1, E2F2, E2F3, COP1, CDKN2A, TTK, BUB1, YWHAB, YWHAE, CYCS, CRABP2, RARB, RORA, RXRB, RXRG, CASP2, FHIT, BID, COMA, CASP3, ANAPC10, CDC27
